Pathway figure: A, the inhibition of parathyroid hormone (PTH) release due to negative feedback is regulated by an increase of extracellular ionic calcium (Ca2+) or magnesium (Mg2+)
Paper: Paradoxical Inadequate Parathyroid Hormone Secretion Secondary to Severe Hypomagnesemia: A Review of the Literature. Annemarie Albert, et al. Kidney Med. 2025 Aug;7(8). PMC12309935, F1
Automatic matches of the figure's words to Homo sapiens gene names (unchecked): CASR, PLP2, PTH
Automatic matches of the figure's words to Mus musculus gene names (unchecked): Casr, Plp2, Pth

Caption: A, the inhibition of parathyroid hormone (PTH) release due to negative feedback is regulated by an increase of extracellular ionic calcium (Ca2+) or magnesium (Mg2+). In its active state, the calcium-sensing receptor (CaSR) couples with a heterotrimeric guanine nucleotide-binding protein (G-protein) activating the intracellular inositol-phosphate–pathway. This cascade includes diacylglycerol (DAG) and inositol-trisphosphate (IP3). This second messenger pathway modulates an increase in intracellular Ca2+ and together with proteinkinase–C (PKC) the PTH secretion is downregulated. B, disinhibition of the CaSR and consecutive modulation of PTH release regulated by a decrease of extracellular Ca2+ and Mg2+ appropriate to the prevailing extracellular calcium concentration. C, the hypomagnesemia paradox: Effective control of intracellular Mg regulation in parathyroid cells is still poorly understood. Attributed secondary to the low systemic Mg2+ concentration, intracellular hypomagnesemia develops that in return modulates disinhibition of the Gα subunit of the CaSR G-protein via a magnesium-binding site. Consequently, the CaSR is activated moderating the regular feedback mechanism leading to downregulation of PTH secretion to an inappropriately normal or low PTH level with respect to the systemic condition with hypocalcemia.38
